Ortholog: acetylornithine deacetylase
KEGG ortholog K01438
Symbol: argE
EC: 3.5.1.16

Reactions catalysed
* N-Acetylornithine + H2O <=> Acetate + L-Ornithine (R00669)
* N-Acetyl-L-citrulline + H2O <=> Acetate + L-Citrulline (R09107)

Pathways
* Arginine biosynthesis (map00220)
* Metabolic pathways (map01100)
* Biosynthesis of secondary metabolites (map01110)
* 2-Oxocarboxylic acid metabolism (map01210)
* Biosynthesis of amino acids (map01230)

Modules
* Ornithine biosynthesis, glutamate => ornithine (M00028)
* Arginine biosynthesis, glutamate => acetylcitrulline => arginine (M00845)

Functional classification
* Enzymes > 3. Hydrolases > 3.5  Acting on carbon-nitrogen bonds, other than peptide bonds > 3.5.1  In linear amides > 3.5.1.16  acetylornithine deacetylase

Genes in model organisms
* Arabidopsis thaliana (thale cress): AT4G17830
* Escherichia coli K-12 MG1655: argE
* Bacillus subtilis subsp. subtilis 168: yodQ
* Schizosaccharomyces pombe (fission yeast): SPOM_SPCC757.05C
* Oryza sativa japonica (Japanese rice): 4330380
* Pseudomonas aeruginosa PAO1: argE, PA5390

Cross-references
* COG: COG0624
* GO: 0008777

References
* Meinnel T et al. Structural and biochemical characterization of the Escherichia coli argE gene product. J Bacteriol 174:2323-31 (1992) PMID:1551850
